CHRM5: innate immunity interactions
Curated in InnateDB. Organism: Homo sapiens.

- GPRASP1 physically associates with CHRM5 (physical association). pull down, PMID 15452121
- SNX1 physically associates with CHRM5 (physical association). pull down, PMID 15452121